MNXR110688: R06968

Reaction: ammeline + NH4(+) = melamine + H2O
Mass and charge balanced.
Compounds:
- ammeline (MNXM2637; chebi:28646), C3H5N5O, charge 0, SMILES NC1=NC(N)=NC(O)=N1
- NH4(+) (MNXM729302; chebi:28938), H4N, charge 1, SMILES [H][N+]([H])([H])[H]
- melamine (MNXM5217; chebi:77798), C3H7N6, charge 1, SMILES NC1=NC(N)=[NH+]C(N)=N1
- H2O (WATER; mnx:WATER), H2O, charge 0, SMILES [H]O[H]
EC numbers: 3.5.4.45 (melamine deaminase); 3.8.1.8 (atrazine chlorohydrolase)

The same reaction in each source database:
- KEGG R06968: Melamine + H2O <=> Ammeline + Ammonia
- MetaCyc RXN-8015: H+ + melamine + H2O => ammeline + ammonium
- Rhea 26197: melamine + H2O = ammeline + NH4(+)
- ModelSEED rxn04777 (R06968): H2O + Melamine = NH3 + Ammeline
- ModelSEED rxn44836: H2O + Melamine = Ammeline + NH4+
